PSMA6 (proteasome (prosome, macropain) subunit, alpha type, 6)
Signalling relations curated in SPIKE. Organism: Homo sapiens.

Upstream: IRF1 activates (+) PSMA6 by transcription regulation [Frontini 2009, PMID 19129219]
Interacts with: NFKB2 (Y2H) [PMID 14743216, 17145710]; TFE3 (Y2H) [PMID 17145710]; TIMP2 (Y2H) [PMID 17145710, 17353931]; TRAF6 (Y2H) [PMID 17145710, 17353931]; HLA-C (Y2H) [PMID 17145710]; PSMA2 (Y2H) [PMID 17145710]; EPB41 (Y2H) [PMID 17145710, 17353931]; XBP1 [PMID 19941857]; VHL (Y2H) [PMID 17145710]; FBXO11 (Y2H) [PMID 17145710, 17353931]; ACTN2 (IP) [PMID 16713569]; PSMA3 (IP) [PMID 14733938, 16169070, 16713569]; PRKAB1 (Y2H) [PMID 17145710, 17353931]; IKBKE (Y2H) [PMID 17145710, 17353931]; PSMD6 (Y2H) [PMID 17145710, 17353931]; EIF1B (Y2H) [PMID 17145710]; PSMA1 (IP) [PMID 16713569]; PSMD4 (IP) [PMID 16990800]; PSMD13 (IP) [PMID 17353931]; PSMA7 (Y2H) [PMID 14733938, 15225636, 17145710]; MCC (Y2H) [PMID 17145710]; ADRM1 (IP) [PMID 16990800]; HLA-B (Y2H) [PMID 17145710, 17353931]; RIPK2 (Y2H) [PMID 17145710, 17353931]; PSMA4 [PMID 15225636]
Interacts with: SGK1 (Y2H) [PMID 17145710, 17353931]; FTSJ1 (Y2H) [PMID 17145710, 17353931]; PLK1 (IP) [PMID 16189514]; UCHL5 (IP) [PMID 16990800]; PRIM1 [PMID 14743216]